Automatic matches of the figure's words to Homo sapiens gene names (unchecked): EIF2A, MLX, XBP1, ATF4, ATF6

Caption: Organelle homeostasis imbalance signaling pathways. ER stress signaling (with the unfolded protein response (UPR) sensors IRE1, PERK and ATF6; left) and Golgi stress response (right). Left panel: unfolded protein accumulation is sense by three ER resident receptors: IRE1, PERK and ATF6. IRE1 activation imposes the induction of two different activities: kinasic and RNAsic activity. The first controls phosphorylation of the pro-apoptotic factor JNK, the latter mediates IRE1 dependent mRNA decay (RIDD) and the unconventional splicing of XBP1 mRNA. PERK activation induces eiF2a phosphorylation, thus inducing global mRNA translation inhibition and translation of specific mRNA, such as ATF4 mRNA. ATF6 activation induces its translocation into the Golgi, where it is the substrate of two proteases. This cleavage promotes the release of an active transcription factor known as ATF6f. All together these factors mediate the transcriptional program unfolded protein response. Right panel: unfolded protein accumulation also induces a Golgi-dependent response. The main receptors are still needed to be defined (X, Y and Z), but currently two main effectors were identified: TF3/MLX and CREB3. The first regulates genes necessary to increase Golgi function, the latter transcribe for ARF4, thus inducing apoptosis.
Paper: Control of Protein Homeostasis in the Early Secretory Pathway: Current Status and Challenges. Daria Sicari, et al. Cells. 2019 Nov;8(11):1347. PMC6912474, F2
Pathway figure: Organelle homeostasis imbalance signaling pathways
